Transcription factor: NFIX (nuclear factor I X)
Species: Homo sapiens
Database: TRRUST v2
Content: regulatory links found by sentence-based text mining and checked by hand

Activated targets (1):
- CHI3L1 (chitinase 3 like 1): PMID 21953450

Repressed targets (1):
- CDKN1A (cyclin dependent kinase inhibitor 1A): PMID 17130157
